Class: enzyme

Ligands:
- compound 6ee [PMID: 22364528] (inhibitor, inhibition; pIC50 8.5; human; PMID 22364528)
- molidustat (inhibitor, inhibition; pIC50 6.3; human)

Target: egl-9 family hypoxia inducible factor 3
Family: Prolyl hydroxylases
Genes: human EGLN3; mouse Egln3; rat Egln3